Pathway: biotin biosynthesis
Organism: Synechocystis sp. (strain ATCC 27184 / PCC 6803 / Kazusa)

Class: Cofactor biosynthesis

Member: Putative 8-amino-7-oxononanoate synthase, gene bioF (slr0917), UniProt P74770, EC 2.3.1.47
  6-carboxyhexanoyl-[ACP] + L-alanine + H(+) = (8S)-8-amino-7-oxononanoate + holo-[ACP] + CO2 [RHEA:42288]
  Cofactors: pyridoxal 5'-phosphate
  Function: Catalyzes the decarboxylative condensation of pimeloyl-[acyl-carrier protein] and L-alanine to produce 8-amino-7-oxononanoate (AON), [acyl-carrier protein], and carbon dioxide.
Member: (S)-8-amino-7-oxononanoate synthase BioU, gene bioU (slr0355), UniProt Q55650, EC 2.6.1.121
  (8S)-8-amino-7-oxononanoate + L-lysyl-[protein] + CO2 => (7R,8S)-8-amino-7-(carboxyamino)nonanoate + (S)-2-amino-6-oxohexanoyl-[protein] + 2 H(+) [RHEA:63660] PMID:32042199
  (8S)-8-amino-7-oxononanoate + L-lysyl-[protein] + NADPH + H(+) => N(6)-[(2S,3R)-2-amino-8-carboxyoctan-3-yl]-L-lysyl-[protein] + NADP(+) + H2O [RHEA:63664] PMID:32042199
  N(6)-[(2S,3R)-2-amino-8-carboxyoctan-3-yl]-L-lysyl-[protein] + CO2 + NADP(+) + H2O => (7R,8S)-8-amino-7-(carboxyamino)nonanoate + (S)-2-amino-6-oxohexanoyl-[protein] + NADPH + 3 H(+) [RHEA:63668] PMID:32042199
  (8S)-8-amino-7-oxononanoate + L-lysyl-[protein] + NADH + H(+) => N(6)-[(2S,3R)-2-amino-8-carboxyoctan-3-yl]-L-lysyl-[protein] + NAD(+) + H2O [RHEA:63672] PMID:32042199
  N(6)-[(2S,3R)-2-amino-8-carboxyoctan-3-yl]-L-lysyl-[protein] + CO2 + NAD(+) + H2O => (7R,8S)-8-amino-7-(carboxyamino)nonanoate + (S)-2-amino-6-oxohexanoyl-[protein] + NADH + 3 H(+) [RHEA:63676] PMID:32042199
  Evidence for the pathway: experimental (PMID:32042199)

Sub-pathway: biotin from 7,8-diaminononanoate
Step 1 of 2: ATP-dependent dethiobiotin synthetase BioD, gene bioD (slr0523), UniProt Q55849, EC 6.3.3.3
  (7R,8S)-7,8-diammoniononanoate + CO2 + ATP = (4R,5S)-dethiobiotin + ADP + phosphate + 3 H(+) [RHEA:15805] PMID:32042199
  (7R,8S)-8-amino-7-(carboxyamino)nonanoate + ATP = (4R,5S)-dethiobiotin + ADP + phosphate + H(+) [RHEA:63684] PMID:32042199
  Cofactors: Mg(2+)
  Location: Cytoplasm
  Evidence for the pathway: by sequence model
Step 2 of 2: Biotin synthase, gene bioB (slr1364), UniProt P73538, EC 2.8.1.6
  (4R,5S)-dethiobiotin + (sulfur carrier)-SH + 2 reduced [2Fe-2S]-[ferredoxin] + 2 S-adenosyl-L-methionine = (sulfur carrier)-H + biotin + 2 5'-deoxyadenosine + 2 L-methionine + 2 oxidized [2Fe-2S]-[ferredoxin] [RHEA:22060]
  Cofactors: [4Fe-4S] cluster, [2Fe-2S] cluster
  Function: Catalyzes the conversion of dethiobiotin (DTB) to biotin by the insertion of a sulfur atom into dethiobiotin via a radical-based mechanism.
  Evidence for the pathway: by sequence model
